MNXR154203: Acetylation of Isoleucine

Reaction: Acetyl Isoleucine (Chemspider Id: 9964364) + CoA = acetyl-CoA + L-isoleucine
Not balanced or not checked.

The same reaction in each source database:
- BiGG ACILEm (Acetylation of Isoleucine): Coenzyme A + H+ + Acetyl Isoleucine (Chemspider Id: 9964364) = Acetyl-CoA + L-Isoleucine
